CoB,CoM,ferredoxin:H2 oxidoreductase
KEGG reaction R11943

Equation
Coenzyme B + Coenzyme M + 2 Reduced ferredoxin + 2 H+ <=> Coenzyme M 7-mercaptoheptanoylthreonine-phosphate heterodisulfide + 2 Oxidized ferredoxin + 2 Hydrogen

Compounds
  H+ (C00080, H)
  Reduced ferredoxin (C00138)
  Oxidized ferredoxin (C00139)
  Hydrogen (C00282, H2)
  Coenzyme M (C03576, C2H6O3S2)
  Coenzyme B (C04628, C11H22NO7PS)
  Coenzyme M 7-mercaptoheptanoylthreonine-phosphate heterodisulfide (C04832, C13H26NO10PS3)

Substrate-product pairs
  Coenzyme M / Coenzyme M 7-mercaptoheptanoylthreonine-phosphate heterodisulfide (RC00011)
  Coenzyme B / Coenzyme M 7-mercaptoheptanoylthreonine-phosphate heterodisulfide (RC00011)

Pathways
  Methane metabolism (map00680)
  Metabolic pathways (map01100)
  Microbial metabolism in diverse environments (map01120)
  Carbon metabolism (map01200)

Modules
  Methanogenesis, methanol => methane (M00356)
  Methanogenesis, acetate => methane (M00357)
  Methanogenesis, methylamine/dimethylamine/trimethylamine => methane (M00563)
  Methanogenesis, CO2 => methane (M00567)

Enzymes
  H2:CoB-CoM heterodisulfide,ferredoxin reductase (EC 1.8.98.5)

Orthologs
  heterodisulfide reductase subunit A2 (hdrA2, K03388)
  heterodisulfide reductase subunit B2 (hdrB2, K03389)
  heterodisulfide reductase subunit C2 (hdrC2, K03390)
  F420-non-reducing hydrogenase large subunit (mvhA, vhuA, K14126)
  F420-non-reducing hydrogenase iron-sulfur subunit (mvhD, vhuD, K14127)
  F420-non-reducing hydrogenase small subunit (mvhG, vhuG, K14128)

Cross-references
  RHEA: 55751 55755
